MNXR133566: L-arabinitol 4-dehydrogenase

Reaction: NADH + H(+) + keto-D-sorbose = L-glucitol + NAD(+)
Mass and charge balanced.
Compounds:
- NADH (MNXM10; chebi:57945), C21H27N7O14P2, charge -2, SMILES NC(=O)C1=CN([C@@H]2O[C@H](COP(=O)([O-])OP(=O)([O-])OC[C@H]3O[C@@H](N4C=NC5=C4N=CN=C5N)[C@H](O)[C@@H]3O)[C@@H](O)[C@H]2O)C=CC1
- H(+) (MNXM1; mnx:PROTON), H, charge 1, SMILES [H+]
- keto-D-sorbose (MNXM5703; chebi:13022), C6H12O6, charge 0, SMILES O=C(CO)[C@H](O)[C@@H](O)[C@H](O)CO
- L-glucitol (MNXM4638; chebi:28789), C6H14O6, charge 0, SMILES OC[C@@H](O)[C@H](O)[C@@H](O)[C@@H](O)CO
- NAD(+) (MNXM8; chebi:57540), C21H26N7O14P2, charge -1, SMILES NC(=O)C1=CC=C[N+]([C@@H]2O[C@H](COP(=O)([O-])OP(=O)([O-])OC[C@H]3O[C@@H](N4C=NC5=C4N=CN=C5N)[C@H](O)[C@@H]3O)[C@@H](O)[C@H]2O)=C1
EC numbers: 1.1.1.12 (L-arabinitol 4-dehydrogenase); 1.1.1.14 (L-iditol 2-dehydrogenase)

The same reaction in each source database:
- SABIO-RK 7942: NADH + H+ + D-Sorbose = NAD+ + L-Sorbitol
